Organism: Haemophilus influenzae (strain PittEE)

Member: Pyridoxal 5'-phosphate synthase subunit PdxS, gene pdxS (CGSHiEE_03820), UniProt A5UBN2, EC 4.3.3.6
  aldehydo-D-ribose 5-phosphate + D-glyceraldehyde 3-phosphate + L-glutamine = pyridoxal 5'-phosphate + L-glutamate + phosphate + 3 H2O + H(+) [RHEA:31507]
  Function: Catalyzes the formation of pyridoxal 5'-phosphate from ribose 5-phosphate (RBP), glyceraldehyde 3-phosphate (G3P) and ammonia. The ammonia is provided by the PdxT subunit. Can also use ribulose 5-phosphate and dihydroxyacetone phosphate as substrates, resulting from enzyme-catalyzed isomerization of RBP and G3P, respectively.
  Evidence for the pathway: by sequence model
Member: Pyridoxal 5'-phosphate synthase subunit PdxT, gene pdxT (CGSHiEE_03815), UniProt A5UBN1, EC 4.3.3.6, 3.5.1.2
  aldehydo-D-ribose 5-phosphate + D-glyceraldehyde 3-phosphate + L-glutamine = pyridoxal 5'-phosphate + L-glutamate + phosphate + 3 H2O + H(+) [RHEA:31507]
  L-glutamine + H2O = L-glutamate + NH4(+) [RHEA:15889]
  Function: Catalyzes the hydrolysis of glutamine to glutamate and ammonia as part of the biosynthesis of pyridoxal 5'-phosphate. The resulting ammonia molecule is channeled to the active site of PdxS.
  Evidence for the pathway: by sequence model

Pathway: pyridoxal 5'-phosphate biosynthesis (cofactor biosynthesis) in Haemophilus influenzae (strain PittEE).
